Organism: Pseudomonas aeruginosa PAO1
Location: Cytoplasmic Membrane
General function: metabolic process
Specific function: catalytic activity, sulfuric ester hydrolase activity

Protein: conserved hypothetical protein (PA4517)